A drug

[Properties]
  Formula: C7H12N2O4
  Exact mass: 188.0797
  Mol weight: 188.18

[Efficacy]
  Psychostimulant

This drug is Aceglutamide (INN).
KEGG drug D07063

[Comment]
  Chemical structure group: DG01510

[Cross-references]
  CAS: 2490-97-3
  PubChem: 51091405
  PDB-CCD: NLQ[PDBj]
  LigandBox: D07063
  NIKKAJI: J33.403K
